vacuolar protein sorting-associated protein 54
KEGG ortholog K17600
Symbol: VPS54

Functional classification:
- KEGG Orthology (KO) > Brite Hierarchies > Protein families: metabolism > Protein phosphatases and associated proteins
- KEGG Orthology (KO) > Brite Hierarchies > Protein families: genetic information processing > Membrane trafficking
- Protein phosphatases and associated proteins > Protein serine/threonine phosphatases > Phosphoprotein phosphatases (PPPs) > Protein phosphatase-1 > PP1-interacting proteins (PIPs)
- Membrane trafficking > Endosome - Golgi transport > Tethering complex > GARP complex

Genes in model organisms:
- Homo sapiens (human): VPS54
- Mus musculus (house mouse): Vps54
- Drosophila melanogaster (fruit fly): scat
- Caenorhabditis elegans (nematode): vps-54
- Saccharomyces cerevisiae (budding yeast): VPS54
- Arabidopsis thaliana (thale cress): VPS54
- Rattus norvegicus (rat): Vps54
- Danio rerio (zebrafish): vps54
- Schizosaccharomyces pombe (fission yeast): vps54
- Oryza sativa japonica (Japanese rice): 9267478

References:
- Perez-Victoria FJ et al. Requirement of the human GARP complex for mannose 6-phosphate-receptor-dependent sorting of cathepsin D to lysosomes. Mol Biol Cell 19:2350-62 (2008) doi:10.1091/mbc.E07-11-1189
